Curated chemical-gene interactions, Comparative Toxicogenomics Database
Organism: Labeo catla

The compound results in increased expression of protein:
- CRP (PMID 12151716)

Compound: Hexachlorocyclohexane (MeSH D001556)
